Complex: BAX oligomer
Organism: Mus musculus
Complex Portal accession: CPX-2031
Also called: BAX homo-oligomer; Activated BAX
Assembly: Homooligomer

Form membrane associated oligomers, in response to cytotoxic signals, which cause membrane damage and release of apoptotic mediators such as cytochrome C.

Properties: Oligomers initially contain 6-8 proteins but may coalesce into huge clusters

Gene Ontology: protein insertion into mitochondrial membrane involved in apoptotic signaling pathway (GO:0001844); BAX complex (GO:0097144)

Components:
Bax (Apoptosis regulator BAX, UniProt Q07813), 8 copies

Evidence: biological system reconstruction evidence based on orthology evidence used in manual assertion (ECO:0005544)
References: PMID 14634621